# 11-cis-Retinol
Organism: Mus musculus

Receptors in cell-cell communication lists:
- Nr2f2 (COUP transcription factor 2): listed by MEBOCOST; metabolite nuclear receptor